2-methyladenine ribotide phosphate (cpd32730) in ModelSEED biochemistry

formula C11H14N5O7P, charge -2, mass 359.235; SMILES Cc1nc(N)c2ncn([C@H]3O[C@H](COP(=O)([O-])[O-])[C@@H](O)[C@H]3O)c2n1; InChIKey DEYSCYWEHGTTSA-FCKMSMMTSA-L

Synonyms: 7-(5-phospho-alpha-D-ribosyl)-2-methyladenine; 7-alpha-D-ribosyl-2-methyladenine 5'-phosphate

MetaCyc CPD-20851

Formed in:
- Nicotinate ribonucleotide + 2-methyladenine <=> H+ + Niacin + 2-methyladenine ribotide phosphate (rxn45902)
Consumed in:
- Adenosylcobinamide-GDP + 2-methyladenine ribotide phosphate <=> H+ + GMP + Coalpha-[alpha-(2-methyladenin-9-yl)]-Cobeta-adenosylcobamide 5'-phosphate (rxn47436)